Hesx1 (MGI:MGI:96071)
Organism: Mus musculus
Type: Gene Ontology causal activity model

Annotated activities:
- Hesx1 has chromatin binding; input Pou1f1; occurs in future neurohypophysis [direct assay: PMID 16678101]
- Hesx1 acts causally upstream of or within negative regulation of DNA-templated transcription [direct assay: PMID 17931718]
- Hesx1 acts causally upstream of or within brain development [mutant phenotype: PMID 11291863]
- Hesx1 acts causally upstream of or within forebrain morphogenesis [mutant phenotype: PMID 10882526]
- Hesx1 acts causally upstream of or within nose development (results in development of fronto-nasal process) [mutant phenotype: PMID 9620767]
- Hesx1 acts causally upstream of or within otic vesicle formation (results in formation of anatomical entity otocyst) [mutant phenotype: PMID 9620767]
- Hesx1 acts causally upstream of or within nose development (results in development of olfactory placode) [mutant phenotype: PMID 9620767]
- Hesx1 has protein binding; input Safb [physical interaction: PMID 17931718]
- Hesx1 has protein binding; input Zfp592 [physical interaction: PMID 17931718]
- Hesx1 has protein binding; input Lonp2 [physical interaction: PMID 17931718]
- Hesx1 has protein binding; input Btbd2 [physical interaction: PMID 17931718]
- Hesx1 has protein binding; input Srfbp1 [physical interaction: PMID 17931718]
- Hesx1 has protein binding; input Dnmt1 [physical interaction: PMID 17931718]
- Hesx1 has protein binding; input Zmiz1 [physical interaction: PMID 17931718]
Other statements:
- Hesx1 (located in nucleus) [direct assay: PMID 17931718]